CYB5R4: pathway-derived functional interactions
Reactome functional interaction network. Organism: Homo sapiens.

CYB5R4 acts on [catalysis] HBA1, HBB.
CYB5R4 is acted on by [expression control] TCF7L2.